Ligand: CXCL13 (B-cell chemoattractant)
Organism: Homo sapiens

Receptors in cell-cell communication lists:
BLR1 (CXCR5): listed by Kirouac 2010